Chang2011_MetabolicNetworkReconstruction_ChlamydomonasReinhardtii (BioModels MODEL1106200000): Valine, leucine and isoleucine biosynthesis
Organism: Chlamydomonas reinhardtii
25 reactions and 15 genes.

- (R)-2,3-Dihydroxy-3-methylpentanoate => (S)-3-Methyl-2-oxopentanoate + H2O in the cytosol. dihydroxy-acid dehydratase, encoded by CRv4_Au5.s4.g11753.t1.
- (S)-3-Methyl-2-oxopentanoate + L-Glutamate <=> 2-Oxoglutarate + L-Isoleucine in the cytosol. branched-chain-amino-acid transaminase, encoded by CRv4_Au5.s10.g799.t1.
- 2-Oxoglutarate + L-Leucine <=> 4-Methyl-2-oxopentanoate + L-Glutamate in the cytosol. branched-chain-amino-acid transaminase, glutamate forming, encoded by CRv4_Au5.s10.g799.t1.
- 2-Oxoglutarate + L-Valine => 3-Methyl-2-oxobutanoate + L-Glutamate in the cytosol. branched-chain-amino-acid transaminase, valine forming, encoded by CRv4_Au5.s10.g799.t1.
- 3-Methyl-2-oxobutanoate + Acetyl-CoA + H2O => 3-Carboxy-3-hydroxy-4-methylpentanoate + CoA + H+ in the cytosol. 2-isopropylmalate synthase, encoded by CRv4_Au5.s6.g12572.t1.
- 3-Carboxy-3-hydroxy-4-methylpentanoate <=> 2-Isopropylmaleate + H2O in the cytosol. 3-isopropylmalate dehydratase, encoded by CRv4_Au5.s1.g1060.t1 and CRv4_Au5.s6.g12448.t1.
- 2-Isopropylmaleate + H2O <=> 3-Carboxy-2-hydroxy-4-methylpentanoate in the cytosol. 3-isopropylmalate dehydratase, 3-Carboxy-2-hydroxy-4-methylpentanoate forming, encoded by CRv4_Au5.s1.g1060.t1 and CRv4_Au5.s6.g12448.t1.
- 3-Carboxy-2-hydroxy-4-methylpentanoate + NAD+ => 3-Carboxy-4-methyl-2-oxopentanoate + H+ + NADH in the cytosol. 3-isopropylmalate dehydrogenase, encoded by CRv4_Au5.s7.g13944.t1.
- 3-Carboxy-4-methyl-2-oxopentanoate + H+ => 4-Methyl-2-oxopentanoate + CO2 in the cytosol. 4-Methyl-2-oxopentanoate conversion, no gene assigned.
- ATP + L-Isoleucine + tRNA(Ile) => AMP + L-Isoleucyl-tRNA(Ile) + Diphosphate in the cytosol. isoleucine---tRNA ligase, encoded by CRv4_Au5.s16.g6096.t1.
- (R)-2,3-Dihydroxy-3-methylbutanoate => 3-Methyl-2-oxobutanoate + H2O in the cytosol. dihydroxy-acid dehydratase, 3-Methyl-2-oxobutanoate, encoded by CRv4_Au5.s4.g11753.t1.
- (S)-2-Acetolactate <=> 3-Hydroxy-3-methyl-2-oxobutanoic acid in the chloroplast. ketol-acid reductoisomerase,  3-Hydroxy-3-methyl-2-oxobutanoic acid forming, encoded by CRv4_Au5.s10.g343.t1.
- 3-Hydroxy-3-methyl-2-oxobutanoic acid + H+ + NADPH => (R)-2,3-Dihydroxy-3-methylbutanoate + NADP+ in the chloroplast. ketol-acid reductoisomerase, (R)-2,3-Dihydroxy-3-methylbutanoate forming, encoded by CRv4_Au5.s10.g343.t1.
- (R)-2,3-Dihydroxy-3-methylbutanoate => 3-Methyl-2-oxobutanoate + H2O in the chloroplast. dihydroxy-acid dehydratase, 3-Methyl-2-oxobutanoate, chloroplast, encoded by CRv4_Au5.s4.g11753.t1.
- ATP + L-Leucine + tRNA(Leu) => AMP + L-Leucyl-tRNA(Leu) + Diphosphate in the cytosol. leucine---tRNA ligase, encoded by CRv4_Au5.s13.g4634.t1 or CRv4_Au5.s6.g13269.t1.
- L-Threonine => 2-Oxobutanoate + Ammonium in the chloroplast. threonine ammonia-lyase (EC 4.3.1.19), encoded by CRv4_Au5.s2.g8272.t1.
- 2-(alpha-Hydroxyethyl)thiamine diphosphate + 2-Oxobutanoate => (S)-2-Aceto-2-hydroxybutanoate + Thiamine diphosphate in the chloroplast. acetolactate synthase, 2-Aceto-2-hydroxybutanoate forming, encoded by CRv4_Au5.s23.g9893.t1 and CRv4_Au5.s29.g10106.t1.
- (S)-2-Aceto-2-hydroxybutanoate <=> (R)-3-Hydroxy-3-methyl-2-oxopentanoate in the chloroplast. ketol-acid reductoisomerase (EC 1.1.1.86, 5.4.99.3), encoded by CRv4_Au5.s10.g343.t1.
- (R)-3-Hydroxy-3-methyl-2-oxopentanoate + H+ + NADPH => (R)-2,3-Dihydroxy-3-methylpentanoate + NADP+ in the chloroplast. ketol-acid reductoisomerase, (R)-2,3-Dihydroxy-3-methylpentanoate forming, encoded by CRv4_Au5.s10.g343.t1.
- (R)-2,3-Dihydroxy-3-methylpentanoate => (S)-3-Methyl-2-oxopentanoate + H2O in the chloroplast. dihydroxy-acid dehydratase, chloroplast (EC 4.2.1.9), encoded by CRv4_Au5.s4.g11753.t1.
- (S)-3-Methyl-2-oxopentanoate + L-Glutamate <=> 2-Oxoglutarate + L-Isoleucine in the chloroplast. branched-chain-amino-acid transaminase, chloroplast (EC 2.6.1.42), encoded by CRv4_Au5.s10.g799.t1.
- 2-Oxoglutarate + L-Leucine <=> 4-Methyl-2-oxopentanoate + L-Glutamate in the chloroplast. branched-chain-amino-acid transaminase, glutamate forming, chloroplast, encoded by CRv4_Au5.s10.g799.t1.
- 2-Oxoglutarate + L-Valine => 3-Methyl-2-oxobutanoate + L-Glutamate in the chloroplast. branched-chain-amino-acid transaminase, valine forming, chloroplast, encoded by CRv4_Au5.s10.g799.t1.
- ATP + tRNA(Val) + L-Valine => AMP + Diphosphate + L-Valyl-tRNA(Val) in the cytosol. valine---tRNA ligase, encoded by CRv4_Au5.s12.g3806.t1 or CRv4_Au5.s7.g14442.t1.
- ATP + tRNA(Val) + L-Valine => AMP + Diphosphate + L-Valyl-tRNA(Val) in the chloroplast. valine---tRNA ligase, chloroplast (EC 6.1.1.9), encoded by CRv4_Au5.s12.g3806.t1 or CRv4_Au5.s7.g14442.t1.

Genes: CRv4_Au5.s23.g9893.t1, CRv4_Au5.s29.g10106.t1, CRv4_Au5.s4.g11753.t1, CRv4_Au5.s16.g6096.t1, CRv4_Au5.s7.g13944.t1, CRv4_Au5.s1.g1060.t1, CRv4_Au5.s6.g12448.t1, CRv4_Au5.s6.g12572.t1, CRv4_Au5.s10.g343.t1, CRv4_Au5.s13.g4634.t1, CRv4_Au5.s6.g13269.t1, CRv4_Au5.s2.g8272.t1, CRv4_Au5.s12.g3806.t1, CRv4_Au5.s7.g14442.t1, CRv4_Au5.s10.g799.t1